alfacalcidol
Danio rerio, Comparative Toxicogenomics Database, MeSH C008088

Alfacalcidol results in increased activity of protein:
- vdra (PMID 17997857)
